MNXR174619: Mg2+-ATPase

Reaction: H(+) [side 1] + 2-16:1-lysophosphatidylglycerol [side 2] + ADP [side 1] + phosphate [side 1] = 2-16:1-lysophosphatidylglycerol [side 1] + ATP [side 1] + H2O [side 1]
Mass and charge balanced. Transport between compartments.
Compounds:
- H(+) (MNXM1; mnx:PROTON), H, charge 1, SMILES [H+]
- 2-16:1-lysophosphatidylglycerol (MNXM34741; metacycM:CPD-8364), C22H42O9P, charge -1, SMILES CCCCCCCCCCCC/C=C/CC(=O)O[C@H](CO)COP(=O)([O-])OC[C@@H](O)CO
- ADP (MNXM40333; chebi:456216), C10H12N5O10P2, charge -3, SMILES NC1=NC=NC2=C1N=CN2[C@@H]1O[C@H](COP(=O)([O-])OP(=O)([O-])[O-])[C@@H](O)[C@H]1O
- phosphate (MNXM9; chebi:43474), HO4P, charge -2, SMILES [H]OP(=O)([O-])[O-]
- ATP (MNXM3; chebi:30616), C10H12N5O13P3, charge -4, SMILES NC1=NC=NC2=C1N=CN2[C@@H]1O[C@H](COP(=O)([O-])OP(=O)([O-])OP(=O)([O-])[O-])[C@@H](O)[C@H]1O
- H2O (WATER; mnx:WATER), H2O, charge 0, SMILES [H]O[H]
EC numbers: 3.6.3.1 (Transferred entry: 7.6.2.1)

The same reaction in each source database:
- ModelSEED rxn18292 (Mg2+-ATPase; 3.6.3.1-RXN.ce.metaexp.CPD-8364_CPD-8364; ATP phosphohydrolase (phospholipid-flipping); aminophospholipid-transporting ATPase; flippase; phospholipid-translocating ATPase): H2O [inside] + ATP [inside] + 2-(3E-hexadecenoyl)-sn-glycero-3-phospho-(1'-sn-glycerol) [inside] = ADP [inside] + Phosphate [inside] + H+ [inside] + 2-(3E-hexadecenoyl)-sn-glycero-3-phospho-(1'-sn-glycerol) [outside]
